CASP9 (Homo sapiens): relations recorded in PhosphoSitePlus

CASP9 has its phosphorylation controlled by ABL1 [PMID 15657060, 29066624]; AKT1 [PMID 9812896, 18840507, 25063029, 34705620]; CDK1 [PMID 12792650, 16287866, 16888006, 17466630, 18083711, 18669648 and 3 more]; MAPK1 [PMID 12792650, 16287866, 16888006, 17466630, 18083711, 18669648 and 4 more]; MAPK3 [PMID 12792650, 16287866, 16888006, 17466630, 18083711, 18669648 and 4 more]; PRKACA [PMID 15703181, 21712546, 29352269]; PRKCZ [PMID 16287866]; SRC [PMID 29844931].
CASP9 has its state changed by AKT1 [PMID 9812896, 16985072, 18840507, 21655183, 25063029, 25094029 and 1 more].